# POLR1B
Organism: Homo sapiens
Identifier: Q9H9Y6
Protein name: DNA-directed RNA polymerase I subunit RPA2

Regulation collected from pathway and interaction resources:
MYC (Myc proto-oncogene protein) activates POLR1B [SPIKE; PMID 17093053]
SIRT7 (NAD-dependent protein deacetylase sirtuin-7) activates POLR1B [SPIKE; PMID 16618798]
Signalling regulators without a cited paper, each inhibits POLR1B: RB1, TP53 [Cui2007, Wang]
Binding partners, no direction known: GRB2 [DOMINO, SPIKE; PMID 17474147]; NCK1 [DOMINO, SPIKE; PMID 17474147]; NFKBIB [CancerCellMap, HPRD, NetPath, SPIKE, Wang; PMID 14743216, 17145710]; PIK3R1 [DOMINO, SPIKE; PMID 17474147]; POLR1A [HINT, IntAct, SPIKE; PMID 16514417, 26496610, 34671025, 34887565, 35271311, 36271492, 17145710]; POLR1E [HINT, HPRD, SPIKE; PMID 34671025, 34887565, 35271311, 36271492, 15226435, 9254723, 17145710]; POLR1H [HINT, SPIKE; PMID 33961781, 34671025, 34887565, 36271492, 16713569]; RRN3 [HINT, HPRD; PMID 15558034, 33961781, 34887565, 11250903, 15004009]

Intercellular roles and location: intracellular
NetPath pathways: Tumor necrosis factor (TNF) alpha